Curated chemical-gene interactions, Comparative Toxicogenomics Database
Organism: Cavia porcellus

Effects on cell and tissue processes:
- [VX-agent affects metabolic process] which affects the abundance of the compound, in Plasma (PMID 32720192)

Compound: Succinic Acid (MeSH D019802)
